Organism: Homo sapiens
Source: HGNC, mainclass

Members (11):
- CAMK1, CAMK1D, CAMK1G, CAMK2A, CAMK2B, CAMK2D, CAMK2G, CAMK4, CAMKV, EEF2K, PNCK

Category: Calmodulin dependent protein kinases